Relations of Homo sapiens ATP6V1G1 in Comparative Toxicogenomics Database, through Pathway Commons
This database curates links between chemicals and genes. Its gene-to-gene pairs are inferred by rule, often only because both genes are linked to the same chemical, so the cited papers may not show a direct effect.

ATP6V1G1 has its state changed by OGA.
ATP6V1G1 is affected by 2,3,7,8-tetrachlorodibenzodioxine [PMID 15034205, 23152189]; 4,4'-sulfonyldiphenol [PMID 34186270]; Arsenic Trioxide [PMID 20458559]; CGP 52608 [PMID 28238834]; Copper [PMID 24690739]; Lactic Acid [PMID 30851411]; all-trans-retinoic acid [PMID 23724009, 33167477]; aristolochic acid A [PMID 33212167]; atrazine [PMID 22378314]; bisphenol A [PMID 33376534, 34186270]; chloropicrin [PMID 26352163]; copper(II) oxide [PMID 22077320]; copper(II) sulfate [PMID 19549813]; cyclosporin A [PMID 20106945]; deoxynivalenol [PMID 33890134]; disulfiram [PMID 24690739]; doxorubicin [PMID 29803840]; enzyme inhibitor [PMID 23301498]; ivermectin [PMID 32959892]; rotenone [PMID 28374803, 31648047]; sunitinib [PMID 31533062].
ATP6V1G1 is in a complex with RORA.